Reaction: NADPH + Tibolone-beta17-sulphate <-> NADP+ + 3beta-Hydroxytibolone-beta17-sulphate (SABIO-RK)
MetaNetX Reaction: MNXR130361

Homo sapiens: With NAD(+) or NADP(+) as acceptor (EC 1.1.1), AKR1C4 (P17516). Source: Human cytosolic hydroxysteroid dehydrogenases of the aldo-keto reductase superfamily catalyze reduction of conjugated steroids: Implications for phase I and phase II steroid hormone metabolism (PMID 19218247).
  - NADPH + Tibolone-beta17-sulphate => NADP+ + 3beta-Hydroxytibolone-beta17-sulphate; rate law Michaelis-Menten; recombinant; pH 7; concentration(Tibolone-beta17-sulphate) 1e-07 to 5e-05 M, kcat 0.02 ± 0.0005 s^-1, kcat/Km(Tibolone-beta17-sulphate) 4e+04 M^-1 s^-1, concentration(unknown compound) 0.0017 mg/ml, Km(Tibolone-beta17-sulphate) 5e-07 ± 1e-07 M, concentration(NADPH) 1.2e-05 to 2.5e-05 M
Homo sapiens: With NAD(+) or NADP(+) as acceptor (EC 1.1.1), AKR1C2 (P52895). Source: Human cytosolic hydroxysteroid dehydrogenases of the aldo-keto reductase superfamily catalyze reduction of conjugated steroids: Implications for phase I and phase II steroid hormone metabolism (PMID 19218247).
  - NADPH + Tibolone-beta17-sulphate => 3beta-Hydroxytibolone-beta17-sulphate + NADP+; rate law Substrate inhibition; recombinant; pH 7; concentration(NADPH) 1.2e-05 to 2.5e-05 M, Km(Tibolone-beta17-sulphate) 1.2e-06 ± 5e-07 M, concentration(unknown compound) 0.0024 mg/ml, Ki(Tibolone-beta17-sulphate) 2.1e-06 ± 6e-07 M, kcat 0.2017 ± 0.045 s^-1, concentration(Tibolone-beta17-sulphate) 1e-07 to 5e-05 M, kcat/Km(Tibolone-beta17-sulphate) 1.667e+05 M^-1 s^-1
Homo sapiens: With NAD(+) or NADP(+) as acceptor (EC 1.1.1), AKR1C1 (Q04828). Source: Human cytosolic hydroxysteroid dehydrogenases of the aldo-keto reductase superfamily catalyze reduction of conjugated steroids: Implications for phase I and phase II steroid hormone metabolism (PMID 19218247).
  - NADPH + Tibolone-beta17-sulphate => NADP+ + 3beta-Hydroxytibolone-beta17-sulphate; rate law Michaelis-Menten; recombinant; pH 7; Km(Tibolone-beta17-sulphate) 2.5e-06 ± 2.8e-07 M, concentration(NADPH) 1.2e-05 to 2.5e-05 M, kcat/Km(Tibolone-beta17-sulphate) 1.267e+04 M^-1 s^-1, kcat 0.03167 ± 0.005 s^-1, concentration(Tibolone-beta17-sulphate) 1e-07 to 5e-05 M, concentration(unknown compound) 0.0029 mg/ml